Pathway figure: Conserved Hh signal transduction pathway
Paper: Hedgehog signaling mechanism and role in cancer. Jin Jiang. Semin Cancer Biol. ;85:107-122. PMC8492792, F1
Possible Drosophila melanogaster genes, matched automatically to the figure's text: Cir, hh, ptc, smo, cia, disp, fu
Possible Homo sapiens genes, matched automatically to the figure's text: SMO, HHAT, KIF7, SUFU, STK36, ULK3, GRK2, SPOP
Possible Mus musculus genes, matched automatically to the figure's text: cir, Smo, Hhat, Kif7, Sufu, Stk36, Ulk3, Grk2, Spop

Caption: (A). A simplified scheme of Hh pathway in which Hh releases the inhibition of Smo by Ptc and activated Smo alter the balance between the activator (CiA/GliA) and repressor CiR/GliR) forms of Ci/Gli. (B) Hhat catalyzes the palmitoylation of Hh and Disp is involved in the secretion of lipidated Hh. Hh induces phosphorylation of Smo by multiple kinases including PKA (Drosophila only), CK1 and GRK2, which is required for Smo activation. In the absence of Hh, full length Ci/Gli is phosphorylated by multiple kinases including PKA, GSK3 and CK1 and subsequently targeted to ubiquitin/proteasome-mediated proteolysis through Slimb/βTRCP to generate CiR/GliR. Smo inhibits Ci/Gli phosphorylation by PKA/GSK3/CK1 to block the production of CiR/GliR. Furthermore, high levels of Hh stimulate Fu/Ulk3/Stk36-mediated phosphorylation Ci/Gli to promote the formation of CiA/GliA by antagonizing Sufu. HIB/SPOP targets CiA/GliA for degradation, which is attenuated by CK1. Cos2/Kif7 plays dual role by promoting the formation of CiR/GliR in the absence of Hh but CiA/GliA in the presence of Hh.
